Relations of Homo sapiens LSM14B in Comparative Toxicogenomics Database, through Pathway Commons
This database curates links between chemicals and genes. Its gene-to-gene pairs are inferred by rule, often only because both genes are linked to the same chemical, so the cited papers may not show a direct effect.

LSM14B has its expression controlled by NOG [PMID 27188386].
LSM14B has its state changed by AQP7 [PMID 11972053, 32406909]; AQP9 [PMID 11972053, 19341753, 32406909]; AS3MT [PMID 28537708, 32406909]; CTSL [PMID 23968587, 32406909]; GSTO1 [PMID 16930657, 32406909]; PNP [PMID 12928150, 19248796, 32406909]; SLCO1B1 [PMID 16479312, 32406909].
LSM14B is affected by FR900359 [PMID 37730182]; Resveratrol [PMID 23557933]; all-trans-retinoic acid [PMID 33167477]; amosite asbestos [PMID 29626692]; arsenite(3-) [PMID 32406909]; benzo[a]pyrene [PMID 22316170]; bis(2-ethylhexyl) phthalate [PMID 31163220]; bisphenol A [PMID 37567409]; caffeine [PMID 35688186]; copper(II) sulfate [PMID 19549813]; coumarin [PMID 35688186]; dorsomorphin [PMID 27188386]; geldanamycin [PMID 26705709]; ivermectin [PMID 32959892]; methotrexate [PMID 24449571]; methylarsonous acid [PMID 23487506]; methylmercury chloride [PMID 23179753, 26272509]; ribonucleotide; thimerosal [PMID 27188386]; torcetrapib [PMID 23228038]; trichostatin A [PMID 24935251, 26272509, 27188386]; valproic acid [PMID 23179753, 25979313]; vorinostat [PMID 27188386].
LSM14B is in a complex with G3BP1.